mechanism of protein import into the nucleus

Organism: Homo sapiens
Source: BioCarta (as imported by the Pathway Interaction Database) npcpathway

Steps (the source gives no order; links and order are inferred where one step's product is used by another), forming a cycle whose starting point here is arbitrary:

(1)
Equation: Cargo/Importin-alpha/Ran/GTP/Importin-beta/NTF2 -> gtp + Cargo/Importin-alpha/Ran/GDP/Importin-beta/NTF2
Location: cytoplasm
Enzyme or catalyst: RanGAP/RanBP1/RanBP2
Where:
  Cargo/Importin-alpha/Ran/GTP/Importin-beta/NTF2 = complex of Ran, Importin-alpha (KPNA2), gtp, NTF2 (NUTF2), Importin-beta (KPNB1), Cargo
  Cargo/Importin-alpha/Ran/GDP/Importin-beta/NTF2 = complex of Ran, Importin-alpha (KPNA2), NTF2 (NUTF2), Importin-beta (KPNB1), Cargo, guanosine diphosphate
  RanGAP/RanBP1/RanBP2 = complex of RanBP1, NUP358 (RANBP2), RanGAP (RANGAP1)
Followed by: step 2

(2) Transport
Equation: gtp [cytoplasm] + Cargo/Importin-alpha/Ran/GDP/Importin-beta/NTF2 [cytoplasm] -> Cargo/Importin-alpha/Ran/GDP/Importin-beta/NTF2 [nucleus] + gtp [nucleus]
Enzyme or catalyst: NPC
Where:
  NPC = complex of NUP214, NUP153, NUP358 (RANBP2), NUP210, NUP62
Followed by: step 3

(3) Complex assembly
Equation: Cargo/Importin-alpha/Ran/GDP/Importin-beta/NTF2 -> Importin-beta (KPNB1) + Cargo + NTF2 (NUTF2) + Importin-alpha (KPNA2) + guanosine diphosphate + Ran
Location: nucleus
Enzyme or catalyst: RCC1
Followed by: step 4, step 5, step 7, step 8

(4) Transport
Equation: NTF2 (NUTF2) [nucleus] -> NTF2 (NUTF2) [cytoplasm]
Enzyme or catalyst: NPC
Followed by: step 12

(5) Transport
Equation: Importin-alpha (KPNA2) [nucleus] -> Importin-alpha (KPNA2) [cytoplasm]
Enzyme or catalyst: NPC
Followed by: step 6

(6) Complex assembly
Equation: Cargo + Importin-alpha (KPNA2) -> Cargo/Importin-alpha
Location: cytoplasm
Where:
  Cargo/Importin-alpha = complex of Importin-alpha (KPNA2), Cargo
Followed by: step 11

(7) Transport
Equation: Importin-beta (KPNB1) [nucleus] -> Importin-beta (KPNB1) [cytoplasm]
Enzyme or catalyst: NPC
Followed by: step 10

(8) Complex assembly
Equation: Ran + gtp -> Ran/GTP
Location: nucleus
Where:
  Ran/GTP = complex of Ran, gtp
Followed by: step 9

(9) Transport
Equation: Ran/GTP [nucleus] -> Ran/GTP [cytoplasm]
Enzyme or catalyst: NPC
Followed by: step 10

(10) Complex assembly
Equation: Importin-beta (KPNB1) + Ran/GTP -> Ran/GTP/Importin-beta
Location: cytoplasm
Where:
  Ran/GTP/Importin-beta = complex of Ran, gtp, Importin-beta (KPNB1)
Followed by: step 11

(11) Complex assembly
Equation: Ran/GTP/Importin-beta + Cargo/Importin-alpha -> Cargo/Importin-alpha/Ran/GTP/Importin-beta
Location: cytoplasm
Where:
  Cargo/Importin-alpha/Ran/GTP/Importin-beta = complex of Ran, Importin-alpha (KPNA2), gtp, Importin-beta (KPNB1), Cargo
Followed by: step 12

(12) Complex assembly
Equation: NTF2 (NUTF2) + Cargo/Importin-alpha/Ran/GTP/Importin-beta -> Cargo/Importin-alpha/Ran/GTP/Importin-beta/NTF2
Location: cytoplasm
Followed by: step 1

Participating genes (12): KPNA2, KPNB1, NUP153, NUP210, NUP214, NUP62, NUTF2, RAN, RANBP1, RANBP2, RANGAP1, RCC1